SKF 82957
Homo sapiens, Comparative Toxicogenomics Database, MeSH C099238

Interactions in context:
- SKF 82957 binds to and results in increased activity of DRD1 protein (PMID 15985612)
